MNXR165517: reaction in the MetaNetX namespace

Reaction: reduced [NADPH--hemoprotein reductase] (MNXM1090405) + dihydromonacolin L carboxylate (MNXM145633) + O2 (MNXM735438) = oxidized [NADPH--hemoprotein reductase] (MNXM1090406) + 3alpha-hydroxy-3,5-dihydromonacolin L carboxylate (MNXM145700) + H2O (WATER)
Not balanced or not checked.

The same reaction in each source database:
- Rhea 12204: dihydromonacolin L carboxylate + reduced [NADPH--hemoprotein reductase] + O2 = 3alpha-hydroxy-3,5-dihydromonacolin L carboxylate + oxidized [NADPH--hemoprotein reductase] + H2O + H(+)
